methyl salicylate
Drosophila melanogaster, Comparative Toxicogenomics Database, MeSH C033069

Effects on cell and tissue processes:
- methyl salicylate results in increased positive regulation of neuronal action potential, in Sensilla, Olfactory Receptor Neurons (PMID 20797863)
